GTP-binding protein REM 1 (gene REM1, UniProt O75628, HMDBP07968, locus 20q11.21); also called GTPase-regulating endothelial cell sprouting, Rad and Gem-like GTP-binding protein 1

Organism: Homo sapiens
Location: Cytoplasmic
General function: Involved in GTP binding
Specific function: Promotes endothelial cell sprouting and actin cytoskeletal reorganization. May be involved in angiogenesis. May function in Ca(2+) signaling
Domains: Ras (PF00071)

Associated metabolites
Calcium

Gene Ontology
Component: cell part; membrane
Function: nucleoside-triphosphatase activity; gtp binding; guanyl nucleotide binding; guanyl ribonucleotide binding; gtpase activity; purine nucleotide binding; binding; nucleotide binding; catalytic activity; hydrolase activity; pyrophosphatase activity; hydrolase activity, acting on acid anhydrides, in phosphorus-containing anhydrides; hydrolase activity, acting on acid anhydrides
Process: signal transduction; intracellular signal transduction; biological regulation; regulation of biological process; regulation of cellular process; small gtpase mediated signal transduction

References
PMID 14702039, PMID 15489334, PMID 11780052, PMID 10831614